Automatic matches of the figure's words to Homo sapiens gene names (unchecked): PSEN2, TFF1, TAS2R64P, GPR152, GLIS3, PC

Caption: The ways of electron transport in the thylakoid membrane under high light intensities and over-reduction of the plastoquinone pool (PQ). The scheme shows linear electron transport (LET), cyclic electron transport (CET), which takes place with the participation of the proteins PGR5 and PGRL1 or/and the NDH complex, and the activity of PTOX in the chlororespiration process. The content of complexes and the activity of the electron transport pathway will differ in the M and BS chloroplasts in particular metabolic subtypes and depending on environmental conditions.
Paper: How Light Reactions of Photosynthesis in C4 Plants Are Optimized and Protected under High Light Conditions. Wioleta Wasilewska-Dębowska, et al. Int J Mol Sci. 2022 Apr;23(7):3626. PMC8998801, F3
Pathway figure: How Light Reactions of Photosynthesis in C4 Plants Are Optimized and Protected under High Light Conditions
